Enzyme: 8-demethyltetracenomycin C L-rhamnosyltransferase
EC 2.4.1.331
Class: Transferases > Glycosyltransferases > Hexosyltransferases
Systematic name: dTDP-beta-L-rhamnose:8-demethyltetracenomycin C 3-alpha-L-rhamnosyltransferase
Also called: elmGT

[Reaction]
- dTDP-beta-L-rhamnose + 8-demethyltetracenomycin C = dTDP + 8-demethyl-8-alpha-L-rhamnosyltetracenomycin C

[Reactions in KEGG]
- dTDP-L-rhamnose + 8-Demethyltetracenomycin C <=> dTDP + 8-Demethyl-8-alpha-L-rhamnosyltetracenomycin C (R10955)

[Substrates]
- dTDP-beta-L-rhamnose; 8-demethyltetracenomycin C

[Products]
- dTDP; 8-demethyl-8-alpha-L-rhamnosyltetracenomycin C

[Pathways]
- Biosynthesis of type II polyketide products (map01057)
- Metabolic pathways (map01100)
- Biosynthesis of secondary metabolites (map01110)

[Comment]
- Isolated from Streptomyces olivaceus Tu2353. Involved in elloramycin biosynthesis. In vitro it can also utilize other 6-deoxy D- or L-hexoses.

[Orthologs]
- 8-demethyltetracenomycin C L-rhamnosyltransferase (elmGT, K19566)

[History]
- EC 2.4.1.331 created 2014

[References]
- Blanco G et al. Identification of a sugar flexible glycosyltransferase from Streptomyces olivaceus, the producer of the antitumor polyketide elloramycin. Chem Biol 8:253-63 (2001) PMID:11306350
